Serendipitous pathways for vitamin B6 synthesis and enzymes that feed into the DXP-dependent pathway in E
Underground metabolism facilitates the evolution of novel pathways for vitamin B6 biosynthesis. Björn Richts, et al. Appl Microbiol Biotechnol. 2021;105(6):2297-2305. PMC7954711, F2

Serendipitous pathways for vitamin B6 synthesis and enzymes that feed into the DXP-dependent pathway in E. coli. Epd, erythrose 4-phosphate dehydrogenase; PdxB, 4-phosphoerythronatedehydrogenase; SerC, 3-phosphoserine aminotransferase; PdxA, 4-phosphohydroxy-l-threonine dehydrogenase; PdxJ, pyridoxine 5′-phosphate synthase; Dxs, 1-deoxyxylulose 5-phosphate synthase; PdxH, pyridoxine 5′-phosphate oxidase; SerA, phosphoglycerate dehydrogenase; NudL, putative NUDIX hydrolase; LtaE, l-allo-threonine aldolase; ThrB (and DUF1537), homoserine kinase; DUF2257, l-threonine dioxygenase; AroB, 3-dehydroquinate synthase; HisB, imidazoleglycerolphosphate dehydratase and histidinol phosphatase; Php, unknown function; YjbQ, unknown function; ThiG, thiazole synthase. RsgA is a GTPase involved in ribosome maturation in E. coli (Campbell and Brown ). RsgA shares 38% overall sequence identify with the B. subtilis CpgA protein, which was shown to dephosphorylate 4-phosphoerythronate (Sachla and Helmann ). It is tempting to speculate that RsgA is also capable of dephosphorylating 4-phosphoerythronate

Candidate Homo sapiens genes, from OCR of the figure and alias matching: PHGDH, ALDH7A1, SOX3, THRB, PNP, PLP1
